Organism: Escherichia coli K-12 MG1655
Source: ECMDB

Proteins:
6-phosphofructokinase isozyme 1 (pfkA, b3916, P0A796); 6-phosphofructokinase isozyme 2 (pfkB, b1723, P06999); Fructose-bisphosphate aldolase class 2 (fbaA, b2925, P0AB71)

Metabolites:
ADP; Adenosine triphosphate; D-Erythrose 4-phosphate; D-Sedoheptulose 7-phosphate; Hydrogen ion

Pathway: Sedoheptulose Bisphosphate Bypass (PW002098)